Regulon: EIN3 regulon
Species: Arabidopsis thaliana
Database: AGRIS AtRegNet
Regulator gene: AT3G20770, Ethylene insensitive 3 family protein

Activated targets (1):
- AT4G32330, TPX2 (targeting protein for Xklp2) protein family: direct, PMID 26134166
